Organism: Pseudomonas aeruginosa PAO1
Source: PAMDB

Proteins:
Arginine:Pyruvate Transaminas, AruH ASPAT (aruH, PA4976); probable L-malate dehydrogenase; NADPH-dependent delta1-piperideine-2-carboxylate/delta1-pyrroline-2-carboxylate reductase (dpkA, PA1252)

Metabolites:
Hydrogen ion; NADH; NAD+; oxaloacetate; (S)-malate; L-aspartate; alpha-Ketoglutarate; L-glutamate

Pathway: L-aspartate degradation II (MALATE-ASPARTATE-SHUTTLE-PWY)